Targets of SPT10 (part 1 of 3)
Saccharomyces cerevisiae S288C, Saccharomyces Genome Database

Regulator gene: YJL127C, Spt10p

Targets (1177):
- BI3 (Q0115), cytochrome b mRNA maturase bI3: microarray RNA expression level
- OLI1 (Q0130), F0 ATP synthase subunit c: microarray RNA expression level
- SNR11 (snR11), ncRNA: microarray RNA expression level
- SNR13 (snR13), ncRNA: microarray RNA expression level
- SNR14 (snR14), ncRNA: microarray RNA expression level
- SNR190 (snR190), ncRNA: microarray RNA expression level
- SNR44 (snR44), ncRNA: microarray RNA expression level
- SNR51 (snR51), ncRNA: microarray RNA expression level
- SNR54 (snR54), ncRNA: microarray RNA expression level
- SNR56 (snR56), ncRNA: microarray RNA expression level
- SNR59 (snR59), ncRNA: microarray RNA expression level
- SNR63 (snR63), ncRNA: microarray RNA expression level
- SNR64 (snR64), ncRNA: microarray RNA expression level
- SNR66 (snR66), ncRNA: microarray RNA expression level
- SNR68 (snR68), ncRNA: microarray RNA expression level
- SNR72 (snR72), ncRNA: microarray RNA expression level
- SNR73 (snR73): microarray RNA expression level
- SNR75 (snR75), ncRNA: microarray RNA expression level
- SNR76 (snR76), ncRNA: microarray RNA expression level
- SUC4: microarray RNA expression level
- TFC3 (YAL001C), transcription factor TFIIIC subunit TFC3: microarray RNA expression level
- EFB1 (YAL003W), translation elongation factor 1 subunit beta: microarray RNA expression level
- ERP2 (YAL007C), Erp2p: microarray RNA expression level
- LDS1 (YAL018C), Lds1p: microarray RNA expression level
- FUN30 (YAL019W), DNA-dependent ATPase FUN30: microarray RNA expression level
- ATS1 (YAL020C), Ats1p: microarray RNA expression level
- LTE1 (YAL024C), mitotic regulator LTE1: microarray RNA expression level
- RBG1 (YAL036C), GTP-binding protein RBG1: microarray RNA expression level
- YAL037C-A, uncharacterized protein: microarray RNA expression level
- YAL042C-A: microarray RNA expression level
- GCV3 (YAL044C), glycine decarboxylase subunit H: microarray RNA expression level
- PEX22 (YAL055W), ubiquitin-protein transferase activating protein PEX22: microarray RNA expression level
- BDH2 (YAL061W), putative dehydrogenase BDH2: microarray RNA expression level
- GDH3 (YAL062W), glutamate dehydrogenase (NADP(+)) GDH3: microarray RNA expression level
- FLO9 (YAL063C), flocculin FLO9: microarray RNA expression level
- YAL064W-B, uncharacterized protein: microarray RNA expression level
- YAL065C, uncharacterized protein: microarray RNA expression level
- SEO1 (YAL067C), putative permease SEO1: microarray RNA expression level
- PAU8 (YAL068C), seripauperin PAU8: microarray RNA expression level
- RFA1 (YAR007C), replication factor A subunit protein RFA1: microarray RNA expression level
- YAR009C, truncated gag-pol fusion protein: microarray RNA expression level
- YAR010C, gag protein: microarray RNA expression level
- ADE1 (YAR015W), phosphoribosylaminoimidazolesuccinocarboxamide synthase: microarray RNA expression level
- PAU7 (YAR020C), seripauperin PAU7: microarray RNA expression level
- YAT1 (YAR035W), carnitine O-acetyltransferase YAT1: microarray RNA expression level
- FLO1 (YAR050W), flocculin FLO1: microarray RNA expression level
- YAR064W, uncharacterized protein: microarray RNA expression level
- YAR066W, uncharacterized protein: microarray RNA expression level
- YAR068W, uncharacterized protein: microarray RNA expression level
- YAR070C: microarray RNA expression level
- PHO11 (YAR071W), acid phosphatase PHO11: microarray RNA expression level
- IMD1 (YAR073W), Nonfunctional protein with homology to IMP dehydrogenase; blocked reading frame, located close to the telomere; not expressed at detectable levels; YAR073W and YAR075W comprise a continuous reading frame in most strains of S. cerevisiae; YAR073W/YAR075W together have a paralog, IMD2, that arose from a segmental duplication: microarray RNA expression level
- YAR075W: microarray RNA expression level
- HTB2 (YBL002W), histone H2B: microarray RNA expression level
- HTA2 (YBL003C), histone H2A: microarray RNA expression level
- YBL005W-A, gag protein: microarray RNA expression level
- YBL005W-B, gag-pol fusion protein: microarray RNA expression level
- LDB7 (YBL006C), Ldb7p: microarray RNA expression level
- HIR1 (YBL008W), Hir1p: microarray RNA expression level
- ALK2 (YBL009W), protein kinase ALK2: microarray RNA expression level
- LAA2 (YBL010C), Laa2p: microarray RNA expression level
- RRN6 (YBL014C), Rrn6p: microarray RNA expression level
- RRN10 (YBL025W), Rrn10p: microarray RNA expression level
- LSM2 (YBL026W), Sm-like protein LSM2: microarray RNA expression level
- RPL19B (YBL027W), 60S ribosomal protein eL19 RPL19B: microarray RNA expression level
- STU1 (YBL034C), Stu1p: microarray RNA expression level
- POL12 (YBL035C), DNA-directed DNA polymerase alpha subunit POL12: microarray RNA expression level
- ECM13 (YBL043W), Ecm13p: microarray RNA expression level
- PSY4 (YBL046W), Psy4p: microarray RNA expression level
- RRT1 (YBL048W), Rrt1p: microarray RNA expression level
- MOH1 (YBL049W), Moh1p: microarray RNA expression level
- TOD6 (YBL054W), Tod6p: microarray RNA expression level
- IAI11 (YBL059W), Iai11p: microarray RNA expression level
- PRX1 (YBL064C), thioredoxin peroxidase PRX1: microarray RNA expression level
- YBL065W: microarray RNA expression level
- AST1 (YBL069W), Ast1p: microarray RNA expression level
- RPS8A (YBL072C), 40S ribosomal protein eS8 RPS8A: microarray RNA expression level
- SSA3 (YBL075C), Hsp70 family ATPase SSA3: microarray RNA expression level
- YBL077W: microarray RNA expression level
- NUP170 (YBL079W), Nup170p: microarray RNA expression level
- YBL081W, uncharacterized protein: microarray RNA expression level
- ALG3 (YBL082C), dolichyl-P-Man:Man(5)GlcNAc(2)-PP-dolichol alpha-1,3-mannosyltransferase: microarray RNA expression level
- YBL083C: microarray RNA expression level
- RPL23A (YBL087C), 60S ribosomal protein uL14 RPL23A: microarray RNA expression level
- RPL32 (YBL092W), 60S ribosomal protein eL32 RPL32: microarray RNA expression level
- BRN1 (YBL097W), condensin subunit BRN1: microarray RNA expression level
- BNA4 (YBL098W), kynurenine 3-monooxygenase: microarray RNA expression level
- PKC1 (YBL105C), protein kinase C: microarray RNA expression level
- SRO77 (YBL106C), putative Rab GTPase-binding protein SRO77: microarray RNA expression level
- MIX23 (YBL107C), Mix23p: microarray RNA expression level
- RCR1 (YBR005W), Rcr1p: microarray RNA expression level
- HHF1 (YBR009C), histone H4: microarray RNA expression level
- HHT1 (YBR010W), histone H3: microarray RNA expression level
- YBR012C: microarray RNA expression level
- YBR012W-A, gag protein: microarray RNA expression level
- YBR012W-B, gag-pol fusion protein: microarray RNA expression level
- YBR013C, uncharacterized protein: microarray RNA expression level
- GAL10 (YBR019C), bifunctional UDP-glucose 4-epimerase/aldose 1-epimerase: microarray RNA expression level
- GAL1 (YBR020W), galactokinase: microarray RNA expression level
- FUR4 (YBR021W), uracil permease: microarray RNA expression level
- CHS3 (YBR023C), chitin synthase CHS3: microarray RNA expression level
- ETR1 (YBR026C), enoyl-: microarray RNA expression level
- RPL4A (YBR031W), 60S ribosomal protein uL4 RPL4A: microarray RNA expression level
- EDS1 (YBR033W), Eds1p: microarray RNA expression level
- FIG1 (YBR040W), Fig1p: microarray RNA expression level
- GIP1 (YBR045C), protein phosphatase regulator GIP1: microarray RNA expression level
- ZTA1 (YBR046C), NADPH:quinone reductase: microarray RNA expression level
- FMP23 (YBR047W), Fmp23p: microarray RNA expression level
- PRP6 (YBR055C), U4/U6-U5 snRNP complex subunit PRP6: microarray RNA expression level
- ORC2 (YBR060C), origin recognition complex subunit 2: microarray RNA expression level
- ALG14 (YBR070C), N-acetylglucosaminyldiphosphodolichol N-acetylglucosaminyltransferase anchoring subunit ALG14: microarray RNA expression level
- HSP26 (YBR072W), chaperone protein HSP26: microarray RNA expression level
- RDH54 (YBR073W), DNA-dependent ATPase RDH54: microarray RNA expression level
- ECM8 (YBR076W), Ecm8p: microarray RNA expression level
- RPL19A (YBR084C-A), 60S ribosomal protein eL19 RPL19A: microarray RNA expression level
- POL30 (YBR088C), proliferating cell nuclear antigen: microarray RNA expression level
- YBR089W: microarray RNA expression level
- YBR090C, uncharacterized protein: microarray RNA expression level
- PHO5 (YBR093C), acid phosphatase PHO5: microarray RNA expression level
- MMS4 (YBR098W), Mms4p: microarray RNA expression level
- YBR116C: microarray RNA expression level
- TKL2 (YBR117C), transketolase TKL2: microarray RNA expression level
- CBP6 (YBR120C), Cbp6p: microarray RNA expression level
- GRS1 (YBR121C), glycine--tRNA ligase: microarray RNA expression level
- OPY1 (YBR129C), Opy1p: microarray RNA expression level
- MEC1 (YBR136W), protein kinase MEC1: microarray RNA expression level
- ATG42 (YBR139W), carboxypeptidase C: microarray RNA expression level
- SUP45 (YBR143C), translation termination factor eRF1: microarray RNA expression level
- YSW1 (YBR148W), Ysw1p: microarray RNA expression level
- SLI15 (YBR156C), Sli15p: microarray RNA expression level
- SMY2 (YBR172C), Smy2p: microarray RNA expression level
- YBR174C: microarray RNA expression level
- RPS6B (YBR181C), 40S ribosomal protein eS6 RPS6B: microarray RNA expression level
- SMP1 (YBR182C), Smp1p: microarray RNA expression level
- YPC1 (YBR183W), phytoceramidase: microarray RNA expression level
- YBR184W, uncharacterized protein: microarray RNA expression level
- MBA1 (YBR185C), Mba1p: microarray RNA expression level
- PCH2 (YBR186W), Pch2p: microarray RNA expression level
- RPS9B (YBR189W), 40S ribosomal protein uS4 RPS9B: microarray RNA expression level
- RPL21A (YBR191W), 60S ribosomal protein eL21 RPL21A: microarray RNA expression level
- AIM4 (YBR194W), Aim4p: microarray RNA expression level
- HPC2 (YBR215W), Hpc2p: microarray RNA expression level
- YBP1 (YBR216C), Ybp1p: microarray RNA expression level
- YBR220C, uncharacterized protein: microarray RNA expression level
- PCS60 (YBR222C), Pcs60p: microarray RNA expression level
- VHC1 (YBR235W), Vhc1p: microarray RNA expression level
- THI2 (YBR240C), Thi2p: microarray RNA expression level
- VVS1 (YBR241C), Vvs1p: microarray RNA expression level
- GPX2 (YBR244W), glutathione peroxidase GPX2: microarray RNA expression level
- HIS7 (YBR248C), imidazoleglycerol-phosphate synthase: microarray RNA expression level
- ARO4 (YBR249C), 3-deoxy-7-phosphoheptulonate synthase ARO4: microarray RNA expression level
- SPO23 (YBR250W), Spo23p: microarray RNA expression level
- MRPS5 (YBR251W), mitochondrial 37S ribosomal protein uS5m MRPS5: microarray RNA expression level
- TRS20 (YBR254C), TRAPP subunit TRS20: microarray RNA expression level
- SLM6 (YBR266C), Slm6p: microarray RNA expression level
- SAF1 (YBR280C), SCF ubiquitin ligase complex subunit SAF1: microarray RNA expression level
- YBR284W, metallo-dependent hydrolase superfamily protein: microarray RNA expression level
- HAB1 (YBR285W), Hab1p: microarray RNA expression level
- SNF5 (YBR289W), Snf5p: microarray RNA expression level
- VBA2 (YBR293W), Vba2p: microarray RNA expression level
- SUL1 (YBR294W), sulfate permease: microarray RNA expression level
- PCA1 (YBR295W), cation-transporting P-type ATPase PCA1: microarray RNA expression level
- PHO89 (YBR296C), Pho89p: microarray RNA expression level
- MAL33 (YBR297W), transcription factor MAL33: microarray RNA expression level
- PAU24 (YBR301W), seripauperin PAU24: microarray RNA expression level
- ILV6 (YCL009C), acetolactate synthase regulatory subunit: microarray RNA expression level
- DCC1 (YCL016C), Dcc1p: microarray RNA expression level
- YCL020W, gag protein: microarray RNA expression level
- YCL022C: microarray RNA expression level
- FRM2 (YCL026C-A), type II nitroreductase: microarray RNA expression level
- BIK1 (YCL029C), Bik1p: microarray RNA expression level
- GFD2 (YCL036W), Gfd2p: microarray RNA expression level
- APA1 (YCL050C), bifunctional AP-4-A phosphorylase/ADP sulfurylase: microarray RNA expression level
- CHA1 (YCL064C), L-serine/L-threonine ammonia-lyase CHA1: microarray RNA expression level
- YCL065W: microarray RNA expression level
- HMLALPHA1 (YCL066W), transcriptional co-activator mating type protein alpha: microarray RNA expression level
- YCL074W, pseudo: microarray RNA expression level
- YCL076W: microarray RNA expression level
- YCR001W, uncharacterized protein: microarray RNA expression level
- DFP3 (YCR007C), DUP240 family protein: microarray RNA expression level
- ADY2 (YCR010C), Ady2p: microarray RNA expression level
- CTO1 (YCR015C), Cto1p: microarray RNA expression level
- RRT12 (YCR045C), Rrt12p: microarray RNA expression level
- IMG1 (YCR046C), mitochondrial 54S ribosomal protein bL19m IMG1: microarray RNA expression level
- ARE1 (YCR048W), sterol acyltransferase: microarray RNA expression level
- CTR86 (YCR054C), Ctr86p: microarray RNA expression level
- TAH1 (YCR060W), Tah1p: microarray RNA expression level
- SRB8 (YCR081W), Srb8p: microarray RNA expression level
- TRX3 (YCR083W), Trx3p: microarray RNA expression level
- CSM1 (YCR086W), Csm1p: microarray RNA expression level
- YCR087C-A, uncharacterized protein: microarray RNA expression level
- FIG2 (YCR089W), Fig2p: microarray RNA expression level
- GIT1 (YCR098C), Git1p: microarray RNA expression level
- YCR099C, uncharacterized protein: microarray RNA expression level
- EMA35 (YCR100C), Ema35p: microarray RNA expression level
- YCR101C, uncharacterized protein: microarray RNA expression level
- YCR102C, uncharacterized protein: microarray RNA expression level
- YCR102W-A: microarray RNA expression level
- PAU3 (YCR104W), seripauperin PAU3: microarray RNA expression level
- ADH7 (YCR105W), NADP-dependent alcohol dehydrogenase: microarray RNA expression level
- MCD1 (YDL003W), kleisin alpha: microarray RNA expression level
- YDL009C, uncharacterized protein: microarray RNA expression level
- DIA3 (YDL024C), putative acid phosphatase DIA3: microarray RNA expression level
- YDL034W: microarray RNA expression level
- SIR2 (YDL042C), NAD-dependent histone deacetylase SIR2: microarray RNA expression level
- YDL057W, uncharacterized protein: microarray RNA expression level
- RPS29B (YDL061C), 40S ribosomal protein uS14 RPS29B: microarray RNA expression level
- VAM6 (YDL077C), Vam6p: microarray RNA expression level
- RPP1A (YDL081C), ribosomal protein P1 RPP1A: microarray RNA expression level
- RPL13A (YDL082W), 60S ribosomal protein eL13 RPL13A: microarray RNA expression level
- RPS16B (YDL083C), 40S ribosomal protein uS9 RPS16B: microarray RNA expression level
- NDE2 (YDL085W), NADH-ubiquinone reductase (H(+)-translocating) NDE2: microarray RNA expression level
- POL3 (YDL102W), DNA-directed DNA polymerase delta POL3: microarray RNA expression level
- MSS2 (YDL107W), Mss2p: microarray RNA expression level
- YDL114W, short-chain dehydrogenase/reductase: microarray RNA expression level
- HEM25 (YDL119C), Hem25p: microarray RNA expression level
- VCX1 (YDL128W), Vcx1p: microarray RNA expression level
- ATG9 (YDL149W), autophagy protein ATG9: microarray RNA expression level
- BUD30 (YDL151C), Dubious open reading frame; unlikely to encode a functional protein, based on available experimental and comparative sequence data; not conserved in closely related Saccharomyces species; 96% of ORF overlaps the verified gene RPC53; diploid mutant displays a weak budding pattern phenotype in a systematic assay: microarray RNA expression level
- MSH5 (YDL154W), MutS family protein MSH5: microarray RNA expression level
- DHH1 (YDL160C), DExD/H-box ATP-dependent RNA helicase DHH1: microarray RNA expression level
- MRX19 (YDL183C), Mrx19p: microarray RNA expression level
- YDL187C: microarray RNA expression level
- TRM8 (YDL201W), tRNA (guanine46-N7)-methyltransferase: microarray RNA expression level
- RTN2 (YDL204W), Rtn2p: microarray RNA expression level
- NHP2 (YDL208W), snoRNA-binding protein NHP2: microarray RNA expression level
- UGA4 (YDL210W), Uga4p: microarray RNA expression level
- YDL218W, uncharacterized protein: microarray RNA expression level
- YDL241W, uncharacterized protein: microarray RNA expression level
- YDL242W, uncharacterized protein: microarray RNA expression level
- AAD4 (YDL243C), putative aryl-alcohol dehydrogenase: microarray RNA expression level
- MPH2 (YDL247W), alpha-glucoside permease: microarray RNA expression level
- COS7 (YDL248W), Cos7p: microarray RNA expression level
- GAL3 (YDR009W), transcriptional regulator GAL3: microarray RNA expression level
- RPL4B (YDR012W), 60S ribosomal protein uL4 RPL4B: microarray RNA expression level
- KCS1 (YDR017C), inositol polyphosphate kinase KCS1: microarray RNA expression level
- MLG1 (YDR018C), putative acyltransferase: microarray RNA expression level
- GCV1 (YDR019C), glycine decarboxylase subunit T: microarray RNA expression level
- DAS2 (YDR020C), putative uridine kinase DAS2: microarray RNA expression level
- YDR034C-A, uncharacterized protein: microarray RNA expression level
- YDR034C-C, gag protein: microarray RNA expression level
- YDR034C-D, gag-pol fusion protein: microarray RNA expression level
- CPP3 (YDR034W-B), cysteine-rich palmitoylated domain-containing protein CPP3: microarray RNA expression level
- YDR042C, uncharacterized protein: microarray RNA expression level
- NRG1 (YDR043C), transcriptional regulator NRG1: microarray RNA expression level
- HEM13 (YDR044W), coproporphyrinogen oxidase: microarray RNA expression level
- TPI1 (YDR050C), triose-phosphate isomerase TPI1: microarray RNA expression level
- RPS13 (YDR064W), 40S ribosomal protein uS15 RPS13: microarray RNA expression level
- SED1 (YDR077W), Sed1p: microarray RNA expression level
- YDR098C-A, gag protein: microarray RNA expression level
- YDR098C-B, gag-pol fusion protein: microarray RNA expression level
- TVP15 (YDR100W), Tvp15p: microarray RNA expression level
- YDR114C, uncharacterized protein: microarray RNA expression level
- YDR131C, uncharacterized protein: microarray RNA expression level
- PEX7 (YDR142C), Pex7p: microarray RNA expression level
- YDR170W-A, gag protein: microarray RNA expression level
- HMO1 (YDR174W), Hmo1p: microarray RNA expression level
- YDR199W: microarray RNA expression level
- YDR210W-A, gag protein: microarray RNA expression level
- YDR210W-B, gag-pol fusion protein: microarray RNA expression level
- YDR215C, uncharacterized protein: microarray RNA expression level
- HTA1 (YDR225W), histone H2A: microarray RNA expression level
- ADK1 (YDR226W), adenylate kinase ADK1: microarray RNA expression level
- YDR239C, uncharacterized protein: microarray RNA expression level
- SNU56 (YDR240C), Snu56p: microarray RNA expression level
- YDR250C: microarray RNA expression level
- CTA1 (YDR256C), catalase A: microarray RNA expression level
- YAP6 (YDR259C), Yap6p: microarray RNA expression level
- YDR261C-C, gag protein: microarray RNA expression level
- YDR261C-D, gag-pol fusion protein: microarray RNA expression level
- YDR261W-A, gag protein: microarray RNA expression level
- PHM6 (YDR281C), Phm6p: microarray RNA expression level
- HNT2 (YDR305C), bis(5'-adenosyl)-triphosphatase: microarray RNA expression level
- YDR316W-A, gag protein: microarray RNA expression level
- YDR316W-B, gag-pol fusion protein: microarray RNA expression level
- HIM1 (YDR317W), Him1p: microarray RNA expression level
- YDR338C, uncharacterized protein: microarray RNA expression level
- YDR340W: microarray RNA expression level
- YDR341C, arginine--tRNA ligase: microarray RNA expression level
- YPS7 (YDR349C), putative aspartic endopeptidase: microarray RNA expression level
- TRR1 (YDR353W), thioredoxin-disulfide reductase TRR1: microarray RNA expression level
- YDR365W-A, gag protein: microarray RNA expression level
- YDR365W-B, gag-pol fusion protein: microarray RNA expression level
- MOR1 (YDR366C), Mor1p: microarray RNA expression level
- XRS2 (YDR369C), Xrs2p: microarray RNA expression level
- DXO1 (YDR370C), Dxo1p: microarray RNA expression level
- PHO92 (YDR374C), mRNA-binding phosphate metabolism regulator: microarray RNA expression level
- YRA1 (YDR381W), RNA-binding protein YRA1: microarray RNA expression level
- RPP2B (YDR382W), ribosomal protein P2 RPP2B: microarray RNA expression level
- MUS81 (YDR386W), Mus81p: microarray RNA expression level
- YDR401W: microarray RNA expression level
- DIT2 (YDR402C), putative cytochrome P450: microarray RNA expression level
- DIT1 (YDR403W), Dit1p: microarray RNA expression level
- PDR15 (YDR406W), ATP-binding cassette multidrug transporter PDR15: microarray RNA expression level
- ADE8 (YDR408C), phosphoribosylglycinamide formyltransferase: microarray RNA expression level
- YDR417C: microarray RNA expression level
- RPL12B (YDR418W), 60S ribosomal protein uL11 RPL12B: microarray RNA expression level
- ARO80 (YDR421W), Aro80p: microarray RNA expression level
- TIF35 (YDR429C), translation initiation factor eIF3 core subunit g: microarray RNA expression level
- NPL3 (YDR432W), mRNA-binding protein NPL3: microarray RNA expression level
- PPM1 (YDR435C), leucine carboxy methyltransferase: microarray RNA expression level
- PPZ2 (YDR436W), salt homeostasis regulator: microarray RNA expression level
- APT2 (YDR441C), adenine phosphoribosyltransferase APT2: microarray RNA expression level
- YDR445C: microarray RNA expression level
- ECM11 (YDR446W), Ecm11p: microarray RNA expression level
- RPS17B (YDR447C), 40S ribosomal protein eS17 RPS17B: microarray RNA expression level
- RPS18A (YDR450W), 40S ribosomal protein uS13 RPS18A: microarray RNA expression level
- TSA2 (YDR453C), thioredoxin peroxidase TSA2: microarray RNA expression level
- YDR467C: microarray RNA expression level
- SDC1 (YDR469W), Sdc1p: microarray RNA expression level
- RPL27B (YDR471W), 60S ribosomal protein eL27 RPL27B: microarray RNA expression level
- TRS31 (YDR472W), TRAPP subunit TRS31: microarray RNA expression level
- PLM2 (YDR501W), Plm2p: microarray RNA expression level
- YDR514C, uncharacterized protein: microarray RNA expression level
- SPS2 (YDR522C), Sps2p: microarray RNA expression level
- HLR1 (YDR528W), Hlr1p: microarray RNA expression level
- HSP31 (YDR533C), glutathione-independent methylglyoxalase: microarray RNA expression level
- FIT1 (YDR534C), Fit1p: microarray RNA expression level
- STL1 (YDR536W), glucose-inactivated glycerol proton symporter STL1: microarray RNA expression level
- YDR541C, carbonyl reductase (NADPH-dependent): microarray RNA expression level
- PAU10 (YDR542W), seripauperin PAU10: microarray RNA expression level
- YEL010W: microarray RNA expression level
- YEL014C, uncharacterized protein: microarray RNA expression level
- SNU13 (YEL026W), RNA binding protein SNU13: microarray RNA expression level
- ECM10 (YEL030W), Hsp70 family ATPase ECM10: microarray RNA expression level
- UTR5 (YEL035C), Utr5p: microarray RNA expression level
- UTR2 (YEL040W), chitin transglycosylase UTR2: microarray RNA expression level
- PAU2 (YEL049W), seripauperin PAU2: microarray RNA expression level
- RPL12A (YEL054C), 60S ribosomal protein uL11 RPL12A: microarray RNA expression level
- SOM1 (YEL059C-A), Som1p: microarray RNA expression level
- HHY1 (YEL059W), Hhy1p: microarray RNA expression level
- PRB1 (YEL060C), proteinase B: microarray RNA expression level
- NPR2 (YEL062W), nitrogen permease regulating protein NPR2: microarray RNA expression level
- AVT2 (YEL064C), Avt2p: microarray RNA expression level
- SIT1 (YEL065W), siderophore transporter: microarray RNA expression level
- HPA3 (YEL066W), D-amino-acid N-acetyltransferase: microarray RNA expression level
- YEL067C, uncharacterized protein: microarray RNA expression level
- YEL075W-A: microarray RNA expression level
- TIR1 (YER011W), GPI-anchored mannoprotein: microarray RNA expression level
- FAA2 (YER015W), medium-chain fatty acid-CoA ligase FAA2: microarray RNA expression level
- SBH2 (YER019C-A), Arf family guanine nucleotide exchange factor SBH2: microarray RNA expression level
- GCD11 (YER025W), translation initiation factor eIF2 subunit gamma: microarray RNA expression level
- ZRG8 (YER033C), Zrg8p: microarray RNA expression level
- ARB1 (YER036C), ATP-binding cassette family ATPase ARB1: microarray RNA expression level
- SAH1 (YER043C), adenosylhomocysteinase: microarray RNA expression level
- MEI4 (YER044C-A), Mei4p: microarray RNA expression level
- SAP1 (YER047C), putative AAA family ATPase SAP1: microarray RNA expression level
- HIS1 (YER055C), ATP phosphoribosyltransferase: microarray RNA expression level
- FCY2 (YER056C), purine-cytosine permease: microarray RNA expression level
- RPL34A (YER056C-A), 60S ribosomal protein eL34 RPL34A: microarray RNA expression level
- FCY21 (YER060W), purine-cytosine permease: microarray RNA expression level
- FCY22 (YER060W-A), purine-cytosine permease: microarray RNA expression level
- YER066C-A: microarray RNA expression level
- RNR1 (YER070W), ribonucleotide-diphosphate reductase subunit RNR1: microarray RNA expression level
- SER3 (YER081W), phosphoglycerate dehydrogenase SER3: microarray RNA expression level
- SHC1 (YER096W), Shc1p: microarray RNA expression level
- YER097W: microarray RNA expression level
- RPS8B (YER102W), 40S ribosomal protein eS8 RPS8B: microarray RNA expression level
- FLO8 (YER109C), pseudo: microarray RNA expression level
- RPL23B (YER117W), 60S ribosomal protein uL14 RPL23B: microarray RNA expression level
- YER119C-A: microarray RNA expression level
- YER121W, uncharacterized protein: microarray RNA expression level
- RPS26B (YER131W), 40S ribosomal protein eS26 RPS26B: microarray RNA expression level
- YER137C-A, gag protein: microarray RNA expression level
- YER138C, gag-pol fusion protein: microarray RNA expression level
- YER138W-A, uncharacterized protein: microarray RNA expression level
- YER148W-A: microarray RNA expression level
- YER159C-A, gag protein: microarray RNA expression level
- PAB1 (YER165W), polyadenylate-binding protein: microarray RNA expression level
- YER172C-A: microarray RNA expression level
- BMH1 (YER177W), 14-3-3 family protein BMH1: microarray RNA expression level
- DMC1 (YER179W), recombinase DMC1: microarray RNA expression level
- YER181C, uncharacterized protein: microarray RNA expression level
- YER187W, uncharacterized protein: microarray RNA expression level
- YER188W, uncharacterized protein: microarray RNA expression level
- YFL002W-A, gag-pol fusion protein: microarray RNA expression level
- YFL002W-B, gag protein: microarray RNA expression level
- VTC2 (YFL004W), vacuolar transporter chaperone: microarray RNA expression level
- YFL013W-A: microarray RNA expression level
- HSP12 (YFL014W), lipid-binding protein HSP12: microarray RNA expression level
- PAU5 (YFL020C), seripauperin PAU5: microarray RNA expression level
- YFL021C-A: microarray RNA expression level
- AGX1 (YFL030W), alanine--glyoxylate transaminase: microarray RNA expression level
- HAC1 (YFL031W), transcription factor HAC1: microarray RNA expression level
- YFL032W: microarray RNA expression level
- RIM15 (YFL033C), protein kinase RIM15: microarray RNA expression level
- RPL22B (YFL034C-A), 60S ribosomal protein eL22 RPL22B: microarray RNA expression level
- SWP82 (YFL049W), Swp82p: microarray RNA expression level
- ALR2 (YFL050C), putative Mg(2+) transporter ALR2: microarray RNA expression level
- ZNF1 (YFL052W), DNA-binding domain containing protein: microarray RNA expression level
- DAK2 (YFL053W), dihydroxyacetone kinase: microarray RNA expression level
- AQY3 (YFL054C), Aqy3p: microarray RNA expression level
- AAD6 (YFL056C), pseudo: microarray RNA expression level
- AAD16 (YFL057C), pseudo: microarray RNA expression level
- THI5 (YFL058W), 4-amino-5-hydroxymethyl-2-methylpyrimidine phosphate synthase: microarray RNA expression level
- DDI2 (YFL061W), cyanamide hydratase: microarray RNA expression level
